EC 1.15.1.1: superoxide dismutase (BRENDA) (part 24 of 36)
Reaction: 2 superoxide + 2 H+ = O2 + H2O2

Molecular weight (continued):
- 24000 Da (4 * 24000, SOD-III, SDS-PAGE); Zea mays [Baum 1981]
- 24000 Da (4 * 24000, alpha2beta2, SDS-PAGE); Saccharolobus solfataricus [Ursby 1999]
- 24000 Da (4 * 24000, mtMnSOD); Penaeus japonicus [Lin 2009b]
- 24000 Da (4 * 24000, recombinant enzyme, SDS-PAGE); Saccharolobus solfataricus [De Vendittis 2001]
- 24000 Da (4 * 24000, wild-type and mutant enzymes, SDS-PAGE); Saccharolobus solfataricus [Gogliettino 2004]
- 24000 Da (x * 24000, SDS-PAGE); Perkinsus marinus, Trypanosoma brucei, Pyrobaculum calidifontis [Ahmed 2003, Dufernez 2006, Amo 2003]
- 24000 Da (x * 24225, calculated, x * 24000, SDS-PAGE); Bombyx mori [Yamamoto 2005]
- 240000-260000 Da (gel filtration); Mesocricetus auratus [Akita 2007]
- 24096 Da (4 * 24096, amino acid sequence determination); Methanothermobacter thermautotrophicus [Takao 1991]
- 24140 Da (x * 24140, mass spectrometry); Saccharolobus solfataricus [Cannio 2000]
- 24204 Da (4 * 24204, calculated from sequence); Pyrobaculum aerophilum [Whittaker 2000]
- 24225 Da (x * 24225, calculated, x * 24000, SDS-PAGE); Bombyx mori [Yamamoto 2005]
- 24228 Da (x * 24228, calculated from sequence); Saccharolobus solfataricus [Maaty 2009]
- 24270 Da (2 * 24270, calculated from sequence); Sulfolobus acidocaldarius [Schaefer 1996]
- 24270 Da (2 * 24270, sequence calculation); Sulfolobus acidocaldarius [Schaefer 1996]
- 24577 Da (in crystals, 4 * 24577, sequence calculation and gel filtration); Aeropyrum pernix [Nakamura 2011]
- 24577 Da (in solution, 2 * 24577, sequence calculation and gel filtration); Aeropyrum pernix [Nakamura 2011]
- 24600 Da (2 * 24600, calculated from sequence); Aeropyrum pernix [Yamano 1999b]
- 24800 Da (2 * 24800, cytMnSOD); Penaeus japonicus [Lin 2009b]
- 24800 Da (x * 24800, about, sequence calculation); Laternula elliptica [Park 2009]
- 24989 Da (x * 24989, sequence calculation, MnSOD); Danio rerio [Lin 2009a]
- 25000 Da (2 * 23600, about, recombinant enzyme, sequence calcualtion, 2 * 25000, recombinant enzyme, SDS-PAGE); Rhodothermus sp. [Wang 2008]
- 25000 Da (2 * 25000, SDS-PAGE); Nocardia asteroides, Aeropyrum pernix [Beaman 1983, Lee 2011]
- 25000 Da (4 * 22321, MALDI-TOF, 4 * 24000-25000, SDS-PAGE in absence, 4 * 25000, in presence of 2-mercaptoethanol); Mizuhopecten yessoensis [Ikebuchi 2006]
- 25000 Da (4 * 25000, Mn-SOD, reducing SDS-PAGE); Saccharomyces cerevisiae [Ravindranath 1975]
- 25000 Da (4 * 25000, SDS-PAGE); Nocardia asteroides [Beaman 1983]
- 25000 Da (SODIV, native PAGE); Trypanosoma cruzi [Mateo 2008]
- 25000 Da (x * 25000, SDS-PAGE); Photobacterium damselae subsp. piscicida, Haliotis discus, Methanosarcina barkeri, Thermus filiformis [Barnes 1999, Ekanayake 2006, Brioukhanov 2000, Mandelli 2013]
- 25000 Da (x * 25000, mitochondria, SDS-PAGE); Rattus norvegicus [Ishikawa 1987]
- 25000 Da (x * 25000, recombinant His-tagged enzyme, SDS-PAGE); Burkholderia pseudomallei, Sonneratia alba [Cho 2012, Wang 2013]
- 25000 Da (x * 25000, recombinant enzyme, SDS-PAGE); Providencia alcalifaciens [Chen 2007]
- 25400 Da (4 * 25400, Mn-SOD, SDS-PAGE); Candida albicans [Lamarre 2001]
- 25400 Da (x * 25400, calculated, x * 28000, SDS-PAGE); Clonorchis sinensis [Li 2005b]
- 26000 Da (2 * 26000, SDS-PAGE); Virgibacillus halodenitrificans, Niallia circulans, Spinacia oleracea, Deinococcus radiophilus [Denariaz 1990, Lee 1988, Hayakawa 1985, Yun 2004]
- 26000 Da (2 * 26000, recombinant enzyme, SDS-PAGE); Cryptosporidium parvum [Kang 2008]
- 26000 Da (4 * 26000, Fe-SOD, SDS-PAGE); Methanobacterium bryantii [Kirby 1981]
- 26000 Da (band I, native PAGE); Paralichthys olivaceus [Wang 2011]
- 26873 Da (x * 26873, calculated); Trypanosoma brucei [Dufernez 2006]
- 27000 Da (4 * 27000, Mn-SOD, SDS-PAGE); Pisum sativum [Palma 1998]
- 27000 Da (4 * 27000, peroxisomal Mn-SOD, SDS-PAGE); Citrullus lanatus [Rodriguez-Serrano 2007]
- 27000 Da (and dimer and octamer, 4 * 27000, SDS-PAGE); uncultured bacterium [He 2007]
- 27000 Da (and dimer and tetramer, 8 * 27000, SDS-PAGE); uncultured bacterium [He 2007]
- 27000 Da (and tetramer and octamer, 2 * 27000, SDS-PAGE); uncultured bacterium [He 2007]
- 27400 Da (2 * 27400, claculated, 2 * 29700, SDS-PAGE); Vigna unguiculata [Moran 2003]
- 28000 Da (4 * 28000, recombinant EC-SOD, SDS-PAGE); Homo sapiens [He 2002]
- 28000 Da (x * 25400, calculated, x * 28000, SDS-PAGE); Clonorchis sinensis [Li 2005b]
- 28500 Da (recombinant His-tagged enzyme, gel filtration); Amaranthus hypochondriacus [Montero-Moran 2015]
- 29700 Da (2 * 27400, claculated, 2 * 29700, SDS-PAGE); Vigna unguiculata [Moran 2003]
- 30000 Da (2 * 30000, SDS-PAGE); Sus scrofa [Orzolek 2013]
- 30000 Da (Cu,Zn-SOD isoenzyme I, gel filtration, sedimentation equilibrium centrifugation); Solanum lycopersicum [Kwiatowski 1986]
- 30000 Da (Cu,Zn-SOD, native PAGE); Aspergillus niger [Dolashki 2008]
- 30000 Da (untagged enzyme, gel filtration); Spirometra erinaceieuropaei [Li 2010b]
- 30500 Da (2 * 30500, SDS-PAGE, MS); Radix lethospermi [Haddad 2005]
- 30500 Da (PAGE); Saccharomyces cerevisiae [Weser 1972]
- 30700 Da (gel filtration); Metarhizium anisopliae [Tolfo Bittencourt 2004]
- 30800 Da (native PAGE); Curcuma longa [Kochhar 2008]
- 30800-31600 Da (mitochondrial cyanide-sensitive enzyme, gel filtration, sedimentation equilibrium analysis); Neurospora crassa [Henry 1980]
- 31000 Da (Cu,Zn-SOD, sedimentation equilibrium); Neurospora crassa [Misra 1972]
- 31000 Da (about, Cu,Zn-SOD and Mn-SOD, gel filtration); Neurospora crassa [Henry 1980]
- 31000 Da (enzyme from cytoplasm); Saccharomyces cerevisiae [Cass 1985]
- 31000 Da (gel filtration); Brassica oleracea [Walker 1991]
- 31000 Da (gel filtration, sedimentation equilibrium); Pisum sativum [Sawada 1972]
- 31000-31500 Da (gel filtration); Pisum sativum [Sawada 1972]
- 31000-32200 Da (gel filtration, sedimentation equilibrium analysis); Spinacia oleracea [Asada 1973]
- 31000-33000 Da (SOD-2, SOD-4); Zea mays [Baum 1981]
- 31000-33000 Da (gel filtration, SOD-1); Zea mays [Baum 1983]
- 31079 Da (2 * 31079, sequence calculation); Panax ginseng [Li 2010a]
- 31200 Da; Bos taurus, Streptococcus mutans [Keele 1971, Vance 1972, Weser 1972]
- 31200 Da (Cu,Zn-SOD, sedimentation equilibrium centrifugation analysis); Saccharomyces cerevisiae [Weser 1972]
- 31500 Da (x * 17600 + x * 31500, SDS-PAGE); Stemona tuberosa [Niyomploy 2013]
- 32000 Da (2 * 32000); Photobacterium leiognathi [Redford 1990]
- 32000 Da (Cu,Zn-SOD); Homo sapiens, Gallus gallus, Anas platyrhynchos domestica [Briggs 1978, Ozturk-Urek 2001, Liu 2002]
- 32000 Da (gel filtration); Homo sapiens, Gallus gallus, Anas platyrhynchos domestica [Briggs 1978, Ozturk-Urek 2001, Liu 2002]
- 32000 Da (native PAGE); Humicola lutea [Krumova 2008]
- 32000 Da (nonreducing SDS-PAGE); Caulobacter vibrioides [De Domenico 2006]
- 32000 Da (x * 32000); Propionibacterium freudenreichii subsp. shermanii [Beyer 1991]
- 32000 Da (x * 32000, native enzyme, SDS-PAGE); Sus scrofa [Wu 2010]
- 32000-32500 Da (Cu,Zn-SOD); Bos taurus, Photobacterium leiognathi [Cass 1985]
- 32000-32500 Da (gel filtration); Drosophila melanogaster [Lee 1981b]
- 32400 Da (Cu,Zn-SOD, gel filtration); Cyprinus carpio [Vig 1989]
- 32500 Da (Cu,Zn-SOD); Bos taurus [Weser 1972]
- 32500 Da (sedimentation equilibrium centrifugation analysis); Bos taurus [Weser 1972]
- 32600 Da (Cu,Zn-SOD); Marchantia paleacea [Tanaka 1996]
- 32700 Da (Cu,Zn-SOD, sedimentation equilibrium analysis); Saccharomyces cerevisiae [Goscin 1972]
- 33000 Da (Cu,Zn-SOD isoenzyme II, gel filtration, sedimentation equilibrium analysis); Solanum lycopersicum [Kwiatowski 1986]
- 33000 Da (Cu,Zn-SOD-II, gel filtration); Citrullus lanatus subsp. vulgaris [Bueno 1992]
- 33000 Da (Fe-SOD, gel filtration); Lens culinaris [Federico 1985]
- 33000 Da (gel filtration); Paracoccus denitrificans, Azotobacter chroococcum [Vignais 1982, Buchanan 1980]
- 33200 Da (gel filtration); Thermoascus aurantiacus [Shijin 2007]
- 34000 Da (recombinant enzyme, native PAGE and gel filtration); Withania somnifera [Madanala 2011]
- 34034 Da (2 * 34034, sequence calculation and mass spectrometry); Kluyveromyces marxianus [Nedeva 2009]
- 34589 Da (2 * 34589, sequence calculation, 2 * 35000, recombinant His-tagged enzyme, SDS-PAGE, 2 * 34652, recombinant His-tagged enzyme, mass spectrometry, 2 * 53000, recombinant thioredoxin-fusion enzyme, SDS-PAGE); Jatropha curcas [Ou-Yang 2013]
- 34652 Da (2 * 34589, sequence calculation, 2 * 35000, recombinant His-tagged enzyme, SDS-PAGE, 2 * 34652, recombinant His-tagged enzyme, mass spectrometry, 2 * 53000, recombinant thioredoxin-fusion enzyme, SDS-PAGE); Jatropha curcas [Ou-Yang 2013]
- 35000 Da (2 * 34589, sequence calculation, 2 * 35000, recombinant His-tagged enzyme, SDS-PAGE, 2 * 34652, recombinant His-tagged enzyme, mass spectrometry, 2 * 53000, recombinant thioredoxin-fusion enzyme, SDS-PAGE); Jatropha curcas [Ou-Yang 2013]
- 35000 Da (dimeric wild-type holo-enzyme); Homo sapiens [Rumfeldt 2009]
- 35000 Da (gel filtration); Bos taurus, Pinus sylvestris [Keele 1971, Wingsle 1991]
- 35100 Da (gel filtration); Cordyceps militaris [Wang 2005a]
- 36000 Da (Fe-SOD, gel filtration); Halomonas halmophila [Sanchez-Moreno 1989b]
- 36000 Da (gel filtration); Dirofilaria immitis [Callahan 1991]
- 36000 Da (native polyacrylamide gel electrophoresis); Pibocella sp. [Hünken 2008]
- 36000-38000 Da (recombinant His-tagged enzyme, gel filtration); Pisum sativum [Tuteja 2015]
- 36031 Da (x * 36031, calculated); Trypanosoma brucei [Dufernez 2006]
- 36500 Da (Fe-SOD, sedimentation equilibrium); Leptolyngbya boryana [Misra 1975]
- 37100 Da; Solanum lycopersicum [Kumar 2004]
- 37400 Da (Fe-SOD); Arthrospira platensis [Lumsden 1976]
- 37400 Da (Mn-SOD); Cereibacter sphaeroides [Lumsden 1976]
- 37400 Da (gel filtration); Cereibacter sphaeroides, Arthrospira platensis [Lumsden 1976]
- 38000 Da (2 * 38000, recombinant chimera MnSOD-VHb, SDS-PAGE); Homo sapiens [Isarankura-Na-Ayudhya 2010]
- 38500 Da; Halobacterium salinarum [Beyer 1991]
- 38500 Da (gel filtration); Halobacterium salinarum [Salin 1988]
- 39000 Da (isoenzyme 3, gel filtration); Crithidia fasciculata [Le Trant 1983]
- 39800 Da (Cu,Zn-SOD II, gel filtration); Ascaris suum [Sanchez-Moreno 1989a]
- 39800 Da (Fe-SOD); Photobacterium damselae subsp. piscicida [Barnes 1999]
- 40000 Da (Fe-SOD); Escherichia coli, Photobacterium leiognathi [Cass 1985]
- 40000 Da (Fe-SOD, gel filtration, sedimentation analysis); Pseudomonas putida [Yamakura 1976]
- 40000 Da (Mn-SOD); Escherichia coli, Porphyridium purpureum [Cass 1985, Misra 1977]
- 40000 Da (gel filtration); Psidium guajava [Sivaprakasam 2004]
- 40000 Da (native enzyme, gel filtration); Sardinella aurita [Ben Khaled 2014]
- 40000 Da (native polyacrylamide gel electrophoresis); Sulfitobacter sp. [Hünken 2008]
- 40000 Da (sedimentation equilibrium analysis); Porphyridium purpureum [Misra 1977]
- 40250 Da (superoxide dismutase I, sedimentation equilibrium analysis); Streptococcus mutans [Vance 1972]
- 41000 Da (Fe-SOD, gel filtration); Brassica rapa subsp. oleifera [Salin 1980]
- 41000-43000 Da (gel filtration, sedimentation equilibrium); Solanum lycopersicum [Kwiatowski 1985]
- 41400 Da (sedimentation equilibrium analysis); Virgibacillus halodenitrificans [Denariaz 1990]
- 41500 Da (Mn-SOD); Acholeplasma laidlawii, Paracoccus denitrificans [Reinards 1984, Terech 1981]
- 41500 Da (gel filtration); Acholeplasma laidlawii [Reinards 1984]
- 42000 Da (2 * 42000, recombinant GST-tagged SeCuZnSOD, SDS-PAGE, 2 * 15800, untagged enzyme, SDS-PAGE); Spirometra erinaceieuropaei [Li 2010b]
- 42000 Da (Cu,Zn-SOD I, gel filtration); Ascaris suum [Sanchez-Moreno 1989a]
- 42000-43000 Da; Bacteroides fragilis, Leptolyngbya boryana [Beyer 1991]
- 42500 Da (Mn-SOD, gel filtration); Pseudomonas carboxydohydrogena [An 1997]
- 43000 Da (Fe-/Mn-SOD, gel filtration); Sinorhizobium meliloti [Santos 1999]

References:
[Keele 1971] Keele, B.B.; McCord, J.M.; Fridovich, I. Further characterization of bovine superoxide dismutase and its isolation from bovine heart (1971), J. Biol. Chem., 246, 2875-2880.
[Vance 1972] Vance, P.G.; Keele, B.B.; Rajagopalan, K.V. Superoxide dismutase from Streptococcus mutans. Isolation and characterization of two forms of the enzyme (1972), J. Biol. Chem., 247, 4782-4786.
[Sawada 1972] Sawada, Y.; Ohyama, T.; Yamazaki, I. Preparation and physicochemical properties of green pea superoxide dismutase (1972), Biochim. Biophys. Acta, 268, 305-312.
[Redford 1990] Redford, S.M.; McRee, D.E.; Getzoff, E.D.; Steinman, H.M.; Tainer, J.A. Crystallographic characterization of a Cu,Zn superoxide dismutase from Photobacterium leiognathi (1990), J. Mol. Biol., 212, 449-451.
[Beyer 1991] Beyer, W.; Imlay, J.; Fridovich, I. SODs: varieties and distributions. X-ray crystallography of Mn-SODs and Fe-SODs (1991), Prog. Nucleic Acid Res. Mol. Biol., 40, 221-253.
[Cass 1985] Cass, A.E.G. Superoxide dismutases (1985), Top. Mol. Struct. Biol., 6, 121-156.
[Denariaz 1990] Denariaz, G.; Payne, W.J.; LeGall, J. Characterization of the superoxide dismutase of the denitrifying bacterium, Bacillus halodenitrificans (1990), Biol. Met., 3, 14-18.
[Walker 1991] Walker, J.L.; McLellan, K.M.; Robinson, D.S. Isolation and purification of superoxide dismutase purified from brussels sprouts (Brassica oleracea L. var. bullata sub var. gemmifera) (1991), Food Chem., 41, 1-9.
[Vig 1989] Vig, E.; Gabrielak, T.; Leyko, W.; Nemcsok, J.; Matkovics, B. Purification and characterization of Cu,Zn-superoxide dismutase from common carp liver (1989), Comp. Biochem. Physiol. B, 94, 395-397.
[Sanchez-Moreno 1989a] Sanchez-Moreno, M.; Garcia-Ruiz, M.A.; Sanchez-Navas, A.; Monteoliva, M. Physico-chemical characteristics of superoxide dismutase in Ascaris suum (1989), Comp. Biochem. Physiol. B, 92, 737-740.
[Takao 1991] Takao, M.; Yasui, A.; Oikawa, A. Unique characteristics of superoxide dismutase of a strictly anaerobic archaebacterium Methanobacterium thermoautotrophicum (1991), J. Biol. Chem., 266, 14151-14154.
[Wingsle 1991] Wingsle, G.; Gardeström, P.; Hällgren, J.E.; Karpinski, S. Isolation, purification, and subcellular localization of isozymes of superoxide dismutase from scots pine (Pinus sylvestris L.) needles (1991), Plant Physiol., 95, 21-28.
[Callahan 1991] Callahan, H.L.; Crouch, R.K.; James, E.R. Dirofilaria immitis superoxide dismutase: purification and characterization (1991), Mol. Biochem. Parasitol., 49, 245-252.
[Bueno 1992] Bueno, P.; del Rio, L.A. Purification and properties of glyoxysomal cuprozinc superoxide dismutase from watermelon cotyledons (Citrullus vulgaris Schrad) (1992), Plant Physiol., 98, 331-336.
[Reinards 1984] Reinards, R.; Altdorf, R.; Ohlenbusch, H.D. Purification and properties of a manganese-containing superoxide dismutase from Acholeplasma laidlawii (1984), Hoppe-Seyler's Z. Physiol. Chem., 365, 577-585.
[Kwiatowski 1986] Kwiatowski, J.; Kaniuga, Z. Isolation and characterization of cytosolic and chloroplast isoenzymes of Cu,Zn-superoxide dismutase from tomato leaves and their relationship to other Cu,Zn-superoxide dismutases (1986), Biochim. Biophys. Acta, 874, 99-115.
[Ishikawa 1987] Ishikawa, T.; Hunaiti, A.R.; Piechot, G.; Wolf, B. Isolation and characterization of basic superoxide dismutase consisting of Mr-25,000 subunits in rat liver (1987), Eur. J. Biochem., 170, 317-323.
[Sanchez-Moreno 1989b] Sanchez-Moreno, M.; Monteoliva-Sanchez, M.; Ramoz-Cormenzana, A.; Monteoliva, M. Superoxide dismutase in strains of the genus Flavobacterium: isolation and characterization (1989), Arch. Microbiol., 152, 407-410.
[Briggs 1978] Briggs, R.G.; Fee, J.A. Further characterization of human erythrocyte superoxide dismutase (1978), Biochim. Biophys. Acta, 537, 86-99.
[Goscin 1972] Goscin, S.A.; Fridovich, I. The purification and properties of superoxide dismutase from Saccharomyces cerevisiae (1972), Biochim. Biophys. Acta, 289, 276-283.
[Asada 1973] Asada, K.; Urano, M.; Takahashi, M. Subcellular location of superoxide dismutase in spinach leaves and preparation and properties of crystalline spinach superoxide dismutase (1973), Eur. J. Biochem., 36, 257-266.
[Federico 1985] Federico, R.; Medda, R.; Floris, G. Superoxide dismutase from Lens esculenta (1985), Plant Physiol., 78, 357-358.
[Lee 1988] Lee, T.H.; Lee, S.O. Purification and properties of superoxide dismutase from Bacillus circulans (1988), Agric. Biol. Chem., 52, 1361-1367.
[Salin 1988] Salin, M.L.; Oesterhelt, D. Purification of a manganese-containing superoxide dismutase from Halobacterium halobium (1988), Arch. Biochem. Biophys., 260, 806-810.
[Vignais 1982] Vignais, P.M.; Terech, A.; Meyer, C.M.; Henry, M.F. Isolation and characterization of a protein with cyanide-sensitive superoxide dismutase activity from the prokaryote, Paracoccus denitrificans (1982), Biochim. Biophys. Acta, 701, 305-317.
[Terech 1981] Terech, A.; Vignais, P.M. A manganese-containing superoxide dismutase from Paracoccus denitrificans (1981), Biochim. Biophys. Acta, 657, 411-424.
[Hayakawa 1985] Hayakawa, T.; Kanematsu, S.; Asada, K. Purification and characterization of thylakoid-bound Mn-superoxide dismutase in spinach chloroplasts (1985), Planta, 166, 111-116.
[Buchanan 1980] Buchanan, A.G.; Lees, H. Superoxide dismutase from nitrogen-fixing Azotobacter chroococcum: purification, characterization, and intracellular location (1980), Can. J. Microbiol., 26, 441-447.
[Salin 1980] Salin, M.L.; Bridges, S.M. Isolation and characterization of an iron-containing superoxide dismutase from a eucaryote, Brassica campestris (1980), Arch. Biochem. Biophys., 201, 369-374.
[Baum 1983] Baum, J.A.; Chandlee, J.M.; Scandalios, J.G. Purification and partial characterization of a genetically-defined superoxide dismutase (SOD-1) associated with maize chloroplasts (1983), Plant Physiol., 73, 31-35.
[Baum 1981] Baum, J.A.; Scandalios, J.G. Isolation and characterization of the cytosolic and mitochondrial superoxide dismutases of maize (1981), Arch. Biochem. Biophys., 206, 249-264.
[Misra 1972] Misra, H.P.; Fridovich, I. The purification and properties of superoxide dismutase from Neurospora crassa (1972), J. Biol. Chem., 247, 3410-3414.
[Henry 1980] Henry, L.E.A.; Cammack, R.; Schwitzguebel, J.P.; Palmer, J.M.; Hall, D.O. Intracellular localization, isolation and characterization of two distinct varieties of superoxide dismutase from Neurospora crassa (1980), Biochem. J., 187, 321-328.
[Ravindranath 1975] Ravindranath, S.D.; Fridovich, I. Isolation and characterization of a manganese-containing superoxide dismutase from yeast (1975), J. Biol. Chem., 250, 6107-6112.
[Weser 1972] Weser, U.; Prinz, R.; Schallies, A.; Fretzdorff, A.; Krauss, P.; Voelter, W.; Voetsch, W. Microbial and hepatic cuprein (superoxide dismutase). Isolation and characterisation of cuprein (superoxide dismutase) from Saccharomyces cerevisiae and bovine liver (1972), Hoppe-Seyler's Z. Physiol. Chem., 353, 1821-1831.
[Misra 1977] Misra, H.P.; Fridovich, I. Purification and properties of superoxide dismutase from a red alga, Porphyridium cruentum (1977), J. Biol. Chem., 252, 6421-6423.
[Kwiatowski 1985] Kwiatowski, J.; Safianowska, A.; Kaniuga, Z. Isolation and characterization of an iron-containing superoxide dismutase from tomato leaves, Lycopersicon esculentum (1985), Eur. J. Biochem., 146, 459-466.
[Beaman 1983] Beaman, B.L.; Scates, S.M.; Moring, S.E.; Deem, R.; Misra, H.P. Purification and properties of a unique superoxide dismutase from Nocardia asteroides (1983), J. Biol. Chem., 258, 91-96.
[Le Trant 1983] Le Trant, N.; Meshnick, S.R.; Kitchener, K.; Eaton, J.W.; Cerami, A. Iron-containing superoxide dismutase from Crithidia fasciculata. Purification, characterization, and similarity to Leishmanial and trypanosomal enzymes (1983), J. Biol. Chem., 258, 125-130.
[Lee 1981b] Lee, Y.M.; Ayala, F.J.; Misra, H.P. Purification and properties of superoxide dismutase from Drosophila melanogaster (1981), J. Biol. Chem., 256, 8506-8509.
[Misra 1975] Misra, H.P.; Keele, B.B. The purification and properties of superoxide dismutase from a blue-green alga (1975), Biochim. Biophys. Acta, 379, 418-425.
[Lumsden 1976] Lumsden, J.; Cammack, R.; Hall, D.O. Purification and physicochemical properties of superoxide dismutase from two photosynthetic microorganisms (1976), Biochim. Biophys. Acta, 438, 380-392.
[Yamakura 1976] Yamakura, F. Purification, crystallization and properties of iron-containing superoxide dismutase from Pseudomonas ovalis (1976), Biochim. Biophys. Acta, 422, 280-294.
[Kirby 1981] Kirby, T.W.; Lancaster, J.R.; Fridovich, I. Isolation and characterization of the iron-containing superoxide dismutase of Methanobacterium bryantii (1981), Arch. Biochem. Biophys., 210, 140-148.
[Tanaka 1996] Tanaka, K.; Takio, S.; Yamamoto, I.; Satoh, T. Purification of the cytosolic CuZn-superoxide dismutase (CuZn-SOD) of Marchantia paleacea var. diptera and its resemblance to CuZn-SOD from chloroplasts (1996), Plant Cell Physiol., 37, 523-529.
[Lamarre 2001] Lamarre, C.; LeMay, J.D.; Deslauriers, N.; Bourbonnais, Y. Candida albicans expresses an unusual cytoplasmic manganese-containing superoxide dismutase (SOD3 gene product) upon the entry and during the stationary phase (2001), J. Biol. Chem., 276, 43784-43791.
[Barnes 1999] Barnes, A.C.; Balebona, M.C.; Horne, M.T.; Ellis, A.E. Superoxide dismutase and catalase in Photobacterium damselae subsp. piscicida and their roles in resistance to reactive oxygen species (1999), Microbiology, 145, 483-494.
[Ozturk-Urek 2001] Ozturk-Urek, R.; Tarhan, L. Purification and characterization of superoxide dismutase from chicken liver (2001), Comp. Biochem. Physiol. B, 128, 205-212.
[An 1997] An, S.S.; Kim, Y.M. Purification and characterization of a manganese-containing superoxide dismutase from a carboxydobacterium, Pseudomonas carboxydohydrogena (1997), Mol. Cells, 7, 730-737.
[Liu 2002] Liu, W.; Zhu, R.H.; Li, G.P.; Wang, D.C. cDNA cloning, high-level expression, purification, and characterization of an avian Cu,Zn superoxide dismutase from Peking duck (2002), Protein Expr. Purif., 25, 379-388.
[He 2002] He, H.J.; Yuan, Q.S.; Yang, G.Z.; Wu, X.F. High-level expression of human extracellular superoxide dismutase in Escherichia coli and insect cells (2002), Protein Expr. Purif., 24, 13-17.
[Palma 1998] Palma, J.M.; Lopez-Huertas, E.; Corpas, F.J.; Sandalio, L.M.; Gomez, M.; Del Rio, L.A. Peroxisomal manganese superoxide dismutase: purification and properties of the isoenzyme from pea leaves (1998), Physiol. Plant., 104, 720-726.
[Cannio 2000] Cannio, R.; D'Angelo, A.; Rossi, M.; Bartolucci, S. A superoxide dismutase from the archaeon Sulfolobus solfataricus is an extracellular enzyme and prevents the deactivation by superoxide of cell-bound proteins (2000), Eur. J. Biochem., 267, 235-243.
[Santos 1999] Santos, R.; Bocquet, S.; Puppo, A.; Touati, D. Characterization of an atypical superoxide dismutase from Sinorhizobium meliloti (1999), J. Bacteriol., 181, 4509-4516.
[Ahmed 2003] Ahmed, H.; Schott, E.J.; Gauthier, J.D.; Vasta, G.R. Superoxide dismutases from the oyster parasite Perkinsus marinus: purification, biochemical characterization, and development of a plate microassay for activity (2003), Anal. Biochem., 318, 132-141.
[Yun 2004] Yun, Y.S.; Lee, Y.N. Purification and some properties of superoxide dismutase from Deinococcus radiophilus, the UV-resistant bacterium (2004), Extremophiles, 8, 237-242.
[Haddad 2005] Haddad, N.I.; Yuan, Q. Purification and some properties of Cu,Zn superoxide dismutase from Radix lethospermi seed, kind of Chinese traditional medicine (2005), J. Chromatogr. B, 818, 123-131.
[Kumar 2004] Kumar, S.; Dhillon, S.; Singh, D.; Singh, R. Partial purification and characterization of superoxide dismutase from tomato (Lycopersion esculentum) fruit (2004), J. Food Sci. Nutr., 9, 283-288.
[Sivaprakasam 2004] Sivaprakasam, G.; Singh, D.; Dhillon, S.; Malhotra, S.P.; Ahlawat, T.R.; Singh, R. Purification and characterization of superoxide dismutase from guava (Psidium guajava L.) (2004), Physiol. Mol. Biol. Plants, 10, 59-64.
[Moran 2003] Moran, J.F.; James, E.K.; Rubio, M.C.; Sarath, G.; Klucas, R.V.; Becana, M. Functional characterization and expression of a cytosolic iron-superoxide dismutase from cowpea root nodules (2003), Plant Physiol., 133, 773-782.
[Tolfo Bittencourt 2004] Tolfo Bittencourt, S.E.; Amaral de Castro, L.; Estrazulas Farias, S.; Nair Bao, S.; Schrank, A.; Henning Vainstein, M. Purification and ultrastructural localization of a copper-zinc superoxide dismutase (CuZnSOD) from the entomopathogenic and acaricide fungus Metarhizium anisopliae (2004), Res. Microbiol., 155, 681-687.
[He 2007] He, Y.Z.; Fan, K.Q.; Jia, C.J.; Wang, Z.J.; Pan, W.B.; Huang, L.; Yang, K.Q.; Dong, Z.Y. Characterization of a hyperthermostable Fe-superoxide dismutase from hot spring (2007), Appl. Microbiol. Biotechnol., 75, 367-376.
[De Domenico 2006] De Domenico, I.; Lania, A.; Bonaccorsi di Patti, M.C.; Battistoni, A.; Musci, G.; Desideri, A. Purification and characterization of recombinant Caulobacter crescentus Cu,Zn superoxide dismutase (2006), Biochim. Biophys. Acta, 1764, 105-109.
[Akita 2007] Akita, K.; Hanaya, T.; Arai, S.; Ohta, T.; Okamoto, I.; Fukuda, S. Purification, identification, characterization, and cDNA cloning of a high molecular weight extracellular superoxide dismutase of hamster that transiently increases in plasma during arousal from hibernation (2007), Comp. Biochem. Physiol. A, 46, 223-232.
[Yamamoto 2005] Yamamoto, K.; Zhang, P.; He, N.; Wang, Y.; Aso, Y.; Banno, Y.; Fujii, H. Molecular and biochemical characterization of manganese-containing superoxide dismutase from the silkworm, Bombyx mori (2005), Comp. Biochem. Physiol. B, 142B, 403-409.
[Ekanayake 2006] Ekanayake, P.M.; Kang, H.; De Zyosa, M.; Jee, Y.; Lee, Y.; Lee, J. Molecular cloning and characterization of Mn-superoxide dismutase from disk abalone (Haliotis discus discus) (2006), Comp. Biochem. Physiol. B, 145B, 318-324.
[Wang 2005a] Wang, Z.; He, Z.; Li, S.; Yuan, Q. Purification and partial characterization of Cu,Zn containing superoxide dismutase from entomogenous fungal species Cordyceps militaris (2005), Enzyme Microb. Technol., 36, 862-869.
[Dufernez 2006] Dufernez, F.; Yernaux, C.; Gerbod, D.; Noel, C.; Chauvenet, M.; Wintjens, R.; Edgcomb, V.P.; Capron, M.; Opperdoes, F.R.; Viscogliosi, E. The presence of four iron-containing superoxide dismutase isozymes in trypanosomatidae: characterization, subcellular localization, and phylogenetic origin in Trypanosoma brucei (2006), Free Radic. Biol. Med., 40, 210-225.
[Ikebuchi 2006] Ikebuchi, M.; Takeuchi, K.; Yamane, T.; Ogikubo, O.; Maeda, T.; Kimura, H.; Ohkubo, I. Primary structure and properties of Mn-superoxide dismutase from scallop adductor muscle (2006), Int. J. Biochem. Cell Biol., 38, 521-532.
[Li 2005b] Li, A.H.; Kong, Y.; Cho, S.H.; Lee, H.W.; Na, B.K.; Pak, J.K.; Kim, T.S. Molecular cloning and characterization of the copper/zinc and manganese superoxide dismutase genes from the human parasite Clonorchis sinensis (2005), Parasitology, 130, 687-697.
[Gogliettino 2004] Gogliettino, M.A.; Tanfani, F.; Scire, A.; Ursby, T.; Adinolfi, B.S.; Cacciamani, T.; De Vendittis, E. The role of Tyr41 and His155 in the functional properties of superoxide dismutase from the archaeon Sulfolobus solfataricus (2004), Biochemistry, 43, 2199-2208.
[Schaefer 1996] Schaefer, T.; Boenisch, H.; Kardinahl, S.; Schmidt, C.; Schaefer, G. Three extremely thermostable proteins from Sulfolobuc and a reappraisal of the 'traffic rules' (1996), Biol. Chem., 377, 505-512.
[De Vendittis 2001] De Vendittis, E.; Ursby, T.; Rullo, R.; Gogliettino, M.A.; Masullo, M.; Bocchini, V. Phenylmethanesulfonyl fluoride inactivates an archaeal superoxide dismutase by chemical modification of a specific tyrosine residue. Cloning, sequencing and expression of the gene coding for Sulfolobus solfataricus superoxide dismutase (2001), Eur. J. Biochem., 268, 1794-1801.
[Ursby 1999] Ursby, T.; Adinolfi, B.S.; Al-Karadaghi, S.; De Vendittis, E.; Bocchini, V. Iron superoxide dismutase from the archaeon Sulfolobus solfataricus: analysis of structure and thermostability (1999), J. Mol. Biol., 286, 189-205.
[Krumova 2008] Krumova, E.; Dolashki, A.; Pashova, S.; Dolashka-Angelova, P.; Stevanovic, S.; Hristova, R.; Stefanova, L.; Voelter, W.; Angelova, M. Unusual location and characterization of Cu/Zn-containing superoxide dismutase from filamentous fungus Humicola lutea (2008), Arch. Microbiol., 189, 121-130.
[Shijin 2007] Shijin, E.; Guo, F.; Liu, S.; Chen, J.; Wang, Y.; Li, D. Purification, characterization, and molecular cloning of a thermostable superoxide dismutase from Thermoascus aurantiacus (2007), Biosci. Biotechnol. Biochem., 71, 1090-1093.
[Rodriguez-Serrano 2007] Rodriguez-Serrano, M.; Romero-Puertas, M.C.; Pastori, G.M.; Corpas, F.J.; Sandalio, L.M.; del Rio, L.A.; Palma, J.M. Peroxisomal membrane manganese superoxide dismutase: characterization of the isozyme from watermelon (Citrullus lanatus Schrad.) cotyledons (2007), J. Exp. Bot., 58, 2417-2427.
[Wang 2008] Wang, X.; Yang, H.; Ruan, L.; Liu, X.; Li, F.; Xu, X. Cloning and characterization of a thermostable superoxide dismutase from the thermophilic bacterium Rhodothermus sp. XMH10 (2008), J. Ind. Microbiol. Biotechnol., 35, 133-139.
[Chen 2007] Chen, X.; Kodama, T.; Iida, T.; Honda, T. Demonstration and characterization of manganese superoxide dismutase of Providencia alcalifaciens (2007), Microbiol. Immunol., 51, 951-961.
[Dolashki 2008] Dolashki, A.; Abrashev, R.; Stevanovic, S.; Stefanova, L.; Ali, S.A.; Velkova, L.; Hristova, R.; Angelova, M.; Voelter, W.; Devreese, B.; Van Beeumen, J.; Dolashka-Angelova, P. Biochemical properties of Cu/Zn-superoxide dismutase from fungal strain Aspergillus niger 26 (2008), Spectrochim. Acta A. Mol. Biomol. Spectrosc., 71, 975-983.
[Hünken 2008] Hünken, M.; Harder, J.; Kirst, G.O. Epiphytic bacteria on the Antarctic ice diatom Amphiprora kufferathii Manguin cleave hydrogen peroxide produced during algal photosynthesis (2008), Plant Biol., 10, 519-526.
[Lin 2009a] Lin, C.T.; Tseng, W.C.; Hsiao, N.W.; Chang, H.H.; Ken, C.F. Characterization, molecular modelling and developmental expression of zebrafish manganese superoxide dismutase (2009), Fish Shellfish Immunol., 27, 318-324.
[Park 2009] Park, H.; Ahn, I.Y.; Lee, J.K.; Shin, S.C.; Lee, J.; Choy, E.J. Molecular cloning, characterization, and the response of manganese superoxide dismutase from the Antarctic bivalve Laternula elliptica to PCB exposure (2009), Fish Shellfish Immunol., 27, 522-528.
[Lin 2009b] Lin, Y.C.; Lee, F.F.; Wu, C.L.; Chen, J.C. Molecular cloning and characterization of a cytosolic manganese superoxide dismutase (cytMnSOD) and mitochondrial manganese superoxide dismutase (mtMnSOD) from the kuruma shrimp Marsupenaeus japonicus (2009), Fish Shellfish Immunol., 28, 143-150.
[Nedeva 2009] Nedeva, T.; Dolashka-Angelova, P.; Moshtanska, V.; Voelter, W.; Petrova, V.; Kujumdzieva, A. Purification and partial characterization of Cu/Zn superoxide dismutase from Kluyveromyces marxianus yeast (2009), J. Chromatogr. B, 877, 3529-3536.
[Rumfeldt 2009] Rumfeldt, J.A.; Lepock, J.R.; Meiering, E.M. Unfolding and folding kinetics of amyotrophic lateral sclerosis-associated mutant Cu,Zn superoxide dismutases (2009), J. Mol. Biol., 385, 278-298.
[Mateo 2008] Mateo, H.; Marin, C.; Perez-Cordon, G.; Sanchez-Moreno, M. Purification and biochemical characterization of four iron superoxide dismutases in Trypanosoma cruzi (2008), Mem. Inst. Oswaldo Cruz, 103, 271-276.
[Kang 2008] Kang, J.M.; Cheun, H.I.; Kim, J.; Moon, S.U.; Park, S.J.; Kim, T.S.; Sohn, W.M.; Na, B.K. Identification and characterization of a mitochondrial iron-superoxide dismutase of Cryptosporidium parvum (2008), Parasitol. Res., 103, 787-795.
[Kochhar 2008] Kochhar, S.; Kochhar, V.K. Identification and characterization of a super-stable Cu-Zn SOD from leaves of turmeric (Curcuma longa L.) (2008), Planta, 228, 307-318.
[Li 2010a] Li, H.Y.; Zhao, Y.; Cao, Y.; Wang, W.N.; Zhao, D.Q. Purification and characterization of a superoxide dismutase from Panax ginseng (2010), Biomed. Chromatogr., 24, 1203-1207.
[Wu 2010] Wu, J.R.; Lin, Y.; Zheng, Z.Y.; Lin, C.C.; Zhan, X.B.; Shen, Y.Q. Improvement of the CuZn-superoxide dismutase enzyme activity and stability as a therapeutic agent by modification with polysialic acids (2010), Biotechnol. Lett., 32, 1939-1945.
[Wang 2011] Wang, Y.; Osatomi, K.; Nagatomo, Y.; Yoshida, A.; Hara, K. Purification, molecular cloning, and some properties of a manganese-containing superoxide dismutase from Japanese flounder (Paralichthys olivaceus) (2011), Comp. Biochem. Physiol. B, 158, 289-296.
[Nakamura 2011] Nakamura, T.; Torikai, K.; Uegaki, K.; Morita, J.; Machida, K.; Suzuki, A.; Kawata, Y. Crystal structure of the cambialistic superoxide dismutase from Aeropyrum pernix K1 - insights into the enzyme mechanism and stability (2011), FEBS J., 278, 598-609.
[Isarankura-Na-Ayudhya 2010] Isarankura-Na-Ayudhya, C.; Yainoy, S.; Tantimongcolwat, T.; Buelow, L.; Prachayasittikul, V. Engineering of a novel chimera of superoxide dismutase and Vitreoscilla hemoglobin for rapid detoxification of reactive oxygen species (2010), J. Biosci. Bioeng., 110, 633-637.
[Li 2010b] Li, A.H.; Na, B.K.; Ahn, S.K.; Cho, S.H.; Pak, J.H.; Park, Y.K.; Kim, T.S. Functional expression and characterization of a cytosolic copper/zinc-superoxide dismutase of Spirometra erinacei (2010), Parasitol. Res., 106, 627-635.
[Whittaker 2000] Whittaker, M.M.; Whittaker, J.W. Recombinant superoxide dismutase from a hyperthermophilic archaeon, Pyrobaculum aerophilium (2000), J. Biol. Inorg. Chem., 5, 402-408.
[Maaty 2009] Maaty, W.S.; Wiedenheft, B.; Tarlykov, P.; Schaff, N.; Heinemann, J.; Robison-Cox, J.; Valenzuela, J.; Dougherty, A.; Blum, P.; Lawrence, C.M.; Douglas, T.; Young, M.J.; Bothner, B. Something old, something new, something borrowed; how the thermoacidophilic archaeon Sulfolobus solfataricus responds to oxidative stress (2009), PLoS One, 4, e6964.
[Brioukhanov 2000] Brioukhanov, A.; Netrusov, A.; Sordel, M.; Thauer, R.K.; Shima, S. Protection of Methanosarcina barkeri against oxidative stress: identification and characterization of an iron superoxide dismutase (2000), Arch. Microbiol., 174, 213-216.
[Ou-Yang 2013] Ou-Yang, C.; Cai, F.; Gao, S.; Niu, B.; Wang, S.; Chen, F. Cloning, overexpression, purification, and characterization of a new iron superoxide dismutase from Jatropha curcas (2013), Biotechnol. Appl. Biochem., 59, 338-345.
[Madanala 2011] Madanala, R.; Gupta, V.; Deeba, F.; Upadhyay, S.K.; Pandey, V.; Singh, P.K.; Tuli, R. A highly stable Cu/Zn superoxide dismutase from Withania somnifera plant: gene cloning, expression and characterization of the recombinant protein (2011), Biotechnol. Lett., 33, 2057-2063.
[Amo 2003] Amo, T.; Atomi, H.; Imanaka, T. Biochemical properties and regulated gene expression of the superoxide dismutase from the facultatively aerobic hyperthermophile Pyrobaculum calidifontis (2003), J. Bacteriol., 185, 6340-6347.
[Yamano 1999b] Yamano, S.; Sako, Y.; Nomura, N.; Maruyama, T. A cambialistic SOD in a strictly aerobic hyperthermophilic archaeon, Aeropyrum pernix (1999), J. Biochem., 126, 218-225.
[Lee 2011] Lee, H.J.; Kwon, H.W.; Koh, J.U.; Lee, D.K.; Moon, J.Y.; Kong, K.H. An efficient method for the expression and reconstitution of thermostable Mn/Fe superoxide dismutase from Aeropyrum pernix K1 (2011), J. Microbiol. Biotechnol., 20, 727-731.
[Cho 2012] Cho, M.H.; Shin, Y.W.; Chun, J.H.; Hong, K.J.; Na, B.K.; Rhie, G.E.; Seong, B.L.; Yoo, C.K. Expression and characterization of an iron-containing superoxide dismutase from Burkholderia pseudomallei (2012), J. Microbiol., 50, 1029-1033.
[Mandelli 2013] Mandelli, F.; Franco Cairo, J.P.; Citadini, A.P.; Buechli, F.; Alvarez, T.M.; Oliveira, R.J.; Leite, V.B.; Paes Leme, A.F.; Mercadante, A.Z.; Squina, F.M. The characterization of a thermostable and cambialistic superoxide dismutase from Thermus filiformis (2013), Lett. Appl. Microbiol., 57, 40-46.
[Niyomploy 2013] Niyomploy, P.; Boonsombat, R.; Karnchanatat, A.; Sangvanich, P. A superoxide dismutase purified from the roots from Stemona tuberosa (2013), Prep. Biochem. Biotechnol., 12, 663-679.
[Wang 2013] Wang, F.; Wu, Q.; Zhang, Z.; Chen, S.; Zhou, R. Cloning, expression, and characterization of iron superoxide dismutase in Sonneratia alba, a highly salt tolerant mangrove tree (2013), Protein J., 32, 259-265.
[Orzolek 2013] Orzolek, A.; Wysocki, P.; Strzezek, J.; Kordan, W. Superoxide dismutase (SOD) in boar spermatozoa: purification, biochemical properties and changes in activity during semen storage (16?C) in different extenders (2013), Reprod. Biol., 13, 34-40.
[Montero-Moran 2015] Montero-Moran, G.M.; Sampedro, J.G.; Saab-Rincon, G.; Cervantes-Gonzalez, M.A.; Huerta-Ocampo, J.A.; De Leon-Rodriguez, A.; Barba de la Rosa, A.P. Biochemical and molecular characterization of a novel Cu/Zn superoxide dismutase from Amaranthus hypochondriacus L. an intrinsically disordered protein (2015), Appl. Biochem. Biotechnol., 176, 2328-2345 .
[Ben Khaled 2014] Ben Khaled, H.; Ktari, N.; Siala, R.; Hmidet, N.; Bayoudh, A.; Nasri, M.; Ghorbel, S. A heat-stable Cu/Zn superoxide dismutase from the viscera of sardinelle (Sardinella aurita) purification and biochemical characterization (2014), Biologia (Poland), 69, 1770-1776 .
[Tuteja 2015] Tuteja, N.; Mishra, P.; Yadav, S.; Tajrishi, M.; Baral, S.; Sabat, S.C. Heterologous expression and biochemical characterization of a highly active and stable chloroplastic CuZn-superoxide dismutase from Pisum sativum (2015), BMC Biotechnol., 15, 3-3 .